Reaction: 5-Hydroxy-L-tryptophan <-> CO2 + Serotonin (SABIO-RK)
Pathways: Metabolic pathways; Tryptophan metabolism
KEGG Reaction: R02701

Sus scrofa: aromatic-L-amino-acid decarboxylase (EC 4.1.1.28), DDC (P80041). Source: Reaction of dopa decarboxylase with L-aromatic amino acids under aerobic and anaerobic conditions (PMID 11085948).
  - 5-Hydroxy-L-tryptophan => CO2 + Serotonin; tissue kidney; cofactor Pyridoxal phosphate; recombinant; pH 7.5, 25 °C; kcat 1.99 ± 0.31 s^-1, Km(5-Hydroxy-L-tryptophan) 0.000155 ± 1.4e-05 M, concentration(unknown compound) 1.12e-07 M
  - 5-Hydroxy-L-tryptophan => CO2 + Serotonin; tissue kidney; cofactor Pyridoxal phosphate; recombinant; pH 7.5, 25 °C; kcat 0.99 ± 0.06 s^-1, Km(5-Hydroxy-L-tryptophan) 3.8e-05 ± 7e-06 M, concentration(unknown compound) 1.12e-07 M